3 N1-Hydroxy-N1-succinylcadaverine + ATP <=> Desferrioxamine G1 + Diphosphate + AMP + H2O
KEGG reaction R13601

Equation:
3 N1-Hydroxy-N1-succinylcadaverine + ATP <=> Desferrioxamine G1 + Diphosphate + AMP + H2O

Pathways:
- Biosynthesis of various siderophores (map00975)
- Metabolic pathways (map01100)
- Biosynthesis of secondary metabolites (map01110)

Modules:
- Deferoxamine biosynthesis, lysine => deferoxamine E/B (M01053)

Enzymes:
- (EC 6.3.2.-)

Orthologs:
- desferrioxamine E synthetase (desD, K28684)
